S-adenosylmethioninamine biosynthesis in Salmonella schwarzengrund (strain CVM19633)

Class: Amine and polyamine biosynthesis

Sub-pathway: S-adenosylmethioninamine from S-adenosyl-L-methionine
Step 1 of 1: S-adenosylmethionine decarboxylase proenzyme, gene speD (SeSA_A0184), UniProt B4TXL6, EC 4.1.1.50
  S-adenosyl-L-methionine + H(+) = S-adenosyl 3-(methylsulfanyl)propylamine + CO2 [RHEA:15981]
  Cofactors: pyruvate
  Evidence for the pathway: by sequence model
